Hspd1 (MGI:MGI:96242)
GO-CAM causal activity model. Organism: Mus musculus.

Annotated activities:
- Hspd1 has double-stranded RNA binding [PMID 21266579]
- Hspd1 acts causally upstream of or within positive regulation of type II interferon production [GO_REF:0000008, PMID 17164250]
- Hspd1 acts causally upstream of or within T cell activation [GO_REF:0000008]
- Hspd1 acts causally upstream of or within cellular response to interleukin-7 [PMID 29581031]
- Hspd1 acts causally upstream of or within positive regulation of interferon-alpha production [PMID 17164250]
Other statements:
- Hspd1 (located in cytoplasm (part of T cell)) [PMID 21874024]
- Hspd1 (located in intracellular membrane-bounded organelle (part of T cell)) [PMID 15136728]
- Hspd1 (located in intracellular membrane-bounded organelle) [PMID 16708399]
- Hspd1 (located in migrasome) [PMID 34048705]
- Hspd1 (located in mitochondrial inner membrane) [PMID 12865426]
- Hspd1 (located in mitochondrion (part of brain)) [PMID 14651853]
- Hspd1 (located in mitochondrion (part of heart)) [PMID 14651853]
- Hspd1 (located in mitochondrion (part of hepatocyte)) [PMID 12931191]
- Hspd1 (located in mitochondrion (part of liver)) [PMID 14651853]
- Hspd1 (located in mitochondrion (part of metanephros)) [PMID 14651853]
- Hspd1 (located in mitochondrion (part of type B pancreatic cell; part of islets of Langerhans)) [PMID 1516759]
- Hspd1 (located in mitochondrion) [PMID 23976951]
- Hspd1 (located in mitochondrion) [PMID 34048705]
- Hspd1 (located in plasma membrane (part of sperm)) [PMID 15252132]
- Hspd1 (located in secretory granule (part of type B pancreatic cell; part of islets of Langerhans)) [PMID 8824711]
- mitochondrion (part of islets of Langerhans) [PMID 8824711]
- secretory granule (part of islets of Langerhans) [PMID 1516759]